Glycerophospholipid metabolism in Saccharolobus islandicus (strain Y.N.15.51 / Yellowstone #2) (Sulfolobus islandicus)

Class: Membrane lipid metabolism

Member: Geranylgeranylglyceryl phosphate synthase, gene YN1551_0965, UniProt C3NFV6, EC 2.5.1.41
  sn-glycerol 1-phosphate + (2E,6E,10E)-geranylgeranyl diphosphate = sn-3-O-(geranylgeranyl)glycerol 1-phosphate + diphosphate [RHEA:23404]
  Cofactors: Mg(2+)
  Location: Cytoplasm
  Function: Prenyltransferase that catalyzes the transfer of the geranylgeranyl moiety of geranylgeranyl diphosphate (GGPP) to the C3 hydroxyl of sn-glycerol-1-phosphate (G1P). This reaction is the first ether-bond-formation step in the biosynthesis of archaeal membrane lipids.
  Evidence for the pathway: by sequence model
Member: CDP-archaeol synthase, gene carS (YN1551_1483), UniProt C3NHG3, EC 2.7.7.67
  2,3-bis-O-(geranylgeranyl)-sn-glycerol 1-phosphate + CTP + H(+) = CDP-2,3-bis-O-(geranylgeranyl)-sn-glycerol + diphosphate [RHEA:25690]
  Cofactors: Mg(2+)
  Location: Cell membrane; Multi-pass membrane protein
  Evidence for the pathway: by sequence model
Member: Glycerol-1-phosphate dehydrogenase [NAD(P)+], gene egsA (YN1551_1465), UniProt C3NHE5, EC 1.1.1.261
  sn-glycerol 1-phosphate + NAD(+) = dihydroxyacetone phosphate + NADH + H(+) [RHEA:21412]
  sn-glycerol 1-phosphate + NADP(+) = dihydroxyacetone phosphate + NADPH + H(+) [RHEA:21416]
  Cofactors: Zn(2+)
  Location: Cytoplasm
  Function: Catalyzes the NAD(P)H-dependent reduction of dihydroxyacetonephosphate (DHAP or glycerone phosphate) to glycerol 1-phosphate (G1P). The G1P thus generated is used as the glycerophosphate backbone of phospholipids in the cellular membranes of Archaea.
  Evidence for the pathway: by sequence model
